Regenerating islet-derived 3 gamma (gene REG3G, UniProt Q3ZCJ9, BMDBP02078)

Organism: Bos taurus
Type: enzyme
General function: Involved in sugar binding

Associated metabolites:
Sucrose